methylmalonyl pathway

Organism: Mus musculus
Source: MouseCyc (gene list; steps from MetaCyc)

Reactions in order:
1. ATP + propanoyl-CoA + hydrogen carbonate <=> H+ + (S)-methylmalonyl-CoA + phosphate + ADP (EC 6.4.1.3; PROPIONYL-COA-CARBOXY-RXN)
2. (S)-methylmalonyl-CoA => (R)-methylmalonyl-CoA (EC 5.1.99.1; METHYLMALONYL-COA-EPIM-RXN)
3. (R)-methylmalonyl-CoA <=> succinyl-CoA (EC 5.4.99.2; METHYLMALONYL-COA-MUT-RXN)

Genes (4): Mcee, Mmut, Pccb, Pcca

Identifier: PROPIONMET-PWY
Synonyms: propionyl CoA degradation I; methylmalonyl pathway
Pathway class: Propanoate Degradation
Part of: 2-oxobutanoate degradation I; superpathway of L-methionine salvage and degradation; superpathway of the 3-hydroxypropanoate cycle; anaerobic energy metabolism (invertebrates, mitochondrial)
Linked pathways: propanoyl-CoA -> fatty acid β-oxidation I (generic); succinyl-CoA -> TCA cycle I (prokaryotic)
Expected taxonomic range: Eukaryota; Opisthokonta; Bacteria; Archaea
